Chlorophyllide-e (cpd36140) in ModelSEED biochemistry

formula C34H30MgN4O5R3, charge -1; SMILES *Cc1c2c3[n]4c1=CC1=[N]5->[Mg]46<-[N]4=C(C=3CC2=O)[C@@H](CCC(=O)[O-])[C@H](C)C4=C(C)c2c(C)c(C(C)O)c([n]26)C=C5C(C=O)=C1CC(*)*

Synonyms: a bacteriochlorophyllide e

MetaCyc Chlorophyllide-e

Formed in:
- H2O + 2 S-Adenosyl-L-methionine + CPD-18867 <=> 2 L-Methionine + 2 H+ + 2 5'-Deoxyadenosine + Chlorophyllide-e (rxn41667)
- 7-dihydroxy-bacteriochlorophyllide-c <=> H2O + Chlorophyllide-e (rxn46992)
Consumed in:
- H+ + Farnesyldiphosphate + Chlorophyllide-e <=> PPi + bacteriochlorophyll e (rxn46450)